MNXR191963: Hypoxanthine exchange

Reaction: hypoxanthine (MNXM732487) [side 1] = hypoxanthine (MNXM732487) [side 2]
Mass and charge balanced. Transport between compartments.
Compounds:
- hypoxanthine (MNXM732487; chebi:17368), C5H4N4O, charge 0, SMILES O=C1NC=NC2=C1NC=N2

The same reaction in each source database:
- BiGG EX_hxan_e (Hypoxanthine exchange): Hypoxanthine [model boundary] = Hypoxanthine [extracellular]
- BiGG HXANtl (Hypoxanthine facilated transport from lysosome): Hypoxanthine [cytosol] = Hypoxanthine [lysosome]
- BiGG HXANtx (Hypoxanthine diffusion in peroxisome): Hypoxanthine [peroxisome] = Hypoxanthine [cytosol]
- BiGG HYXNt (Hypoxanthine transport): Hypoxanthine [cytosol] = Hypoxanthine [extracellular]
- BiGG HYXNtex (Hypoxanthine transport via diffusion (extracellular to periplasm)): Hypoxanthine [periplasm] = Hypoxanthine [extracellular]
- BiGG HYXNtpp (Hypoxanthine transport (periplasm)): Hypoxanthine [cytosol] = Hypoxanthine [periplasm]
- MetaCyc TRANS-RXN0-579 (export of hypoxanthine): hypoxanthine [inside] => hypoxanthine [outside]
- Rhea 71515: hypoxanthine(out) = hypoxanthine(in)
- SABIO-RK 15863: Hypoxanthine [inside] <=> Hypoxanthine [outside]
- ModelSEED rxn08737 (Hypoxanthine transport via diffusion (extracellular to periplasm); EX_hxan_e; HYXNtex; Hypoxanthine transport; Hypoxanthine transport via diffusion; Hypoxanthinetransport; export of hypoxanthine): HYXN [inside] = HYXN [outside]
- ModelSEED rxn08738 (Hypoxanthine transport (periplasm); EX_hxan_e; HYXNtpp; Hypoxanthine transport; Hypoxanthine transport via diffusion; Hypoxanthinetransport; export of hypoxanthine): HYXN [outside] = HYXN [inside]
- ModelSEED rxn10143 (Hypoxanthine transport; EX_hxan_e; HYXNt; Hypoxanthine transport via diffusion; Hypoxanthinetransport; export of hypoxanthine): HYXN [outside] = HYXN [inside]
- VMH HXANtex: Hypoxanthine [extracellular] => Hypoxanthine [periplasm]
- VMH HXANtl: Hypoxanthine [lysosome] => Hypoxanthine [cytosol]
- VMH HXANtx: Hypoxanthine [cytosol] => Hypoxanthine [peroxisome]
- VMH HYXNt: Hypoxanthine [extracellular] => Hypoxanthine [cytosol]
- VMH HYXNti: Hypoxanthine [extracellular] => Hypoxanthine [cytosol]
- VMH HYXNtipp: Hypoxanthine [periplasm] => Hypoxanthine [cytosol]
- VMH HYXNtpp: Hypoxanthine [periplasm] => Hypoxanthine [cytosol]
